Organism: Homo sapiens

Complexes listed under this subunit:
1. [this subunit] x2, LRRK2 x2 [PDB; PDB:8fo2, PDB:8fo8, PDB:8fo9]

Subunit: RAB29